SynGO synapse annotation of C1qbp
GO-CAM causal activity model. Organism: Rattus norvegicus.
Rationale: C1QBP was found tightly associated with docked synaptic vesicles and not with free synaptic vesicles in this proteomic study. It is 1.4-fold enriched in VGLUT1- over VGAT-containing presynapses. In the literature the protein was described as cytoplasmic component, mitochondrial protein and extracellular matrix component. 20/3/2017 Pim - Because enriched in AZ and not in free SV protein is presumably localized to the AZ, and not in co-purifying SVs.. Experimental description: To isolate docking complexes from rat brain, we first prepared synaptosomes and subjected them to limited proteolysis to dissociate pre- and postsynaptic membranes (Figure 1A). p. 286
Gene products: C1qbp

Annotated activities:
1. activity of C1qbp [PMID 23622064]
   occurs in: presynaptic active zone (part of GABA-ergic synapse (part of brain)) [PMID 23622064]
2. activity of C1qbp [PMID 23622064]
   occurs in: presynaptic active zone (part of glutamatergic synapse (part of brain)) [PMID 23622064]